# Transcription factor E2F1 (E2F1, UniProt Q01094)

Organism: Homo sapiens

## Function
Transcription activator that binds DNA cooperatively with DP proteins through the E2 recognition site, 5'-TTTC[CG]CGC-3' found in the promoter region of a number of genes whose products are involved in cell cycle regulation or in DNA replication. The DRTF1/E2F complex functions in the control of cell-cycle progression from G1 to S phase. E2F1 binds preferentially RB1 in a cell-cycle dependent manner. It can mediate both cell proliferation and TP53/p53-dependent apoptosis. Blocks adipocyte differentiation by binding to specific promoters repressing CEBPA binding to its target gene promoters (PubMed:20176812). Positively regulates transcription of RRP1B (PubMed:20040599).

## Regulation
[G1/S-specific cyclin-D1:Cyclin-dependent kinase 4:Proliferating cell nuclear antigen] activates (+) [Retinoblastoma-associated protein:Transcription factor E2F1]
[Retinoblastoma-associated protein:Transcription factor E2F1] activates (+) [Phosphate:Retinoblastoma-associated protein]
[Cyclin-dependent kinase 2:Proliferating cell nuclear antigen:G1/S-specific cyclin-E1] activates (+) [Retinoblastoma-associated protein:Transcription factor E2F1]